Acetylcysteine (part 15 of 23)
Homo sapiens, Comparative Toxicogenomics Database, MeSH D000111

- Acetylcysteine inhibits the reaction [sinularin results in decreased cell population proliferation], in Tongue, Cell Line, Tumor (PMID 28548367)
- Acetylcysteine inhibits the reaction [sinularin results in decreased cell population proliferation], in Gingiva, Cell Line, Tumor (PMID 28548367)
- Acetylcysteine inhibits the reaction [sodium arsenite results in decreased cell population proliferation], in Hepatocytes, Cell Line (PMID 25201354)
- Acetylcysteine inhibits the reaction [Sodium Selenite results in decreased cell population proliferation], in B-Lymphocytes, Cell Line, Tumor (PMID 28161410)
- Acetylcysteine inhibits the reaction [Tobacco Smoke Pollution analog results in decreased cell population proliferation], in Retina, Epithelial Cells, Cell Line (PMID 25568320)
- Acetylcysteine inhibits the reaction [tomentosin results in decreased cell population proliferation], in Bone and Bones, Cell Line, Tumor (PMID 30917517)
- Acetylcysteine inhibits the reaction [Tosylphenylalanyl Chloromethyl Ketone results in decreased cell population proliferation], in Jurkat Cells (PMID 10381628)
- Acetylcysteine inhibits the reaction [Vehicle Emissions results in increased cell population proliferation], in Pulmonary Alveoli, Epithelial Cells, Cell Line, Tumor (PMID 16455839)
- Acetylcysteine inhibits the reaction [Vemurafenib results in decreased cell population proliferation], in Skin, Cell Line, Tumor (PMID 29950559)
- Acetylcysteine promotes the reaction [[TNFSF10 protein results in increased susceptibility to Apigenin] which results in decreased cell population proliferation], in Liver, Cell Line, Tumor (PMID 29247770)
- Acetylcysteine results in decreased cell population proliferation, in HeLa Cells (PMID 19722195)
- Acetylcysteine results in decreased cell population proliferation, in Prostate, Cell Line, Tumor (PMID 18384530)
- Acetylcysteine results in decreased cell population proliferation, in Nasal Septum, Cell Line, Tumor (PMID 21787718)
- Acetylcysteine results in decreased cell population proliferation, in K562 Cells (PMID 23776099)
- Acetylcysteine results in decreased cell population proliferation, in Breast, Keratinocytes, Cells, Cultured (PMID 11214823)
- Acetylcysteine results in decreased cell population proliferation, in Hepatic Stellate Cells, Cell Line, Transformed (PMID 40024562)
- Acetylcysteine results in increased cell population proliferation, in Breast, Cell Line, Tumor (PMID 30300626)
- Acetylcysteine results in increased cell population proliferation, in MCF-7 Cells (PMID 30300626)
- [U 0126 co-treated with Acetylcysteine co-treated with pyrazolanthrone] inhibits the reaction [dihydromyricetin results in decreased cell population proliferation], in Lung, Cell Line, Tumor (PMID 27539140)
- Acetylcysteine inhibits the reaction [Hydrogen Peroxide results in decreased cell redox homeostasis], in Neural Stem Cells, Cell Line, Tumor (PMID 27624276)
- Acetylcysteine inhibits the reaction [Particulate Matter results in decreased cell redox homeostasis], in Neural Stem Cells, Cell Line, Tumor (PMID 27624276)
- Acetylcysteine inhibits the reaction [[Particulate Matter results in decreased cell redox homeostasis] which results in decreased abundance of Antioxidants], in Neural Stem Cells, Cell Line, Tumor (PMID 27624276)
- [8-((4-chlorophenyl)thio)cyclic-3',5'-AMP co-treated with Acetylcysteine] affects cellular calcium ion homeostasis, in Blood, Cell Line, Tumor (PMID 38042493)
- [[8-((4-chlorophenyl)thio)cyclic-3',5'-AMP co-treated with Acetylcysteine] affects cellular calcium ion homeostasis] which results in increased abundance of Calcium, in Blood, Cell Line, Tumor (PMID 38042493)
- Acetylcysteine inhibits the reaction [[[Cadmium Chloride results in increased abundance of Cadmium] which affects cellular calcium ion homeostasis] which results in increased abundance of Calcium], in Hep G2 Cells, Intracellular Space (PMID 37300854)
- Acetylcysteine inhibits the reaction [Cadmium Chloride results in increased cellular lipid catabolic process], in Amnion, Cells, Cultured (PMID 9545559)
- Acetylcysteine results in increased cellular lipid catabolic process, in Amnion, Cells, Cultured (PMID 9545559)
- 2-(4-morpholinyl)-8-phenyl-4H-1-benzopyran-4-one inhibits the reaction [Acetylcysteine inhibits the reaction [Hydrogen Peroxide results in decreased cellular metabolic process]], in Retinal Pigment Epithelium, Cell Line (PMID 31157476)
- Acetylcysteine affects the reaction [Cannabidiol affects cellular metabolic process], in Human Umbilical Vein Endothelial Cells (PMID 32708634)
- Acetylcysteine affects the reaction [[Glucose deficiency affects the susceptibility to NFE2L2 protein] which affects cellular metabolic process], in MCF-7 Cells (PMID 29649567)
- Acetylcysteine affects the reaction [[manganese chloride results in increased abundance of Manganese] which results in decreased cellular metabolic process], in Bronchi, Epithelial Cells, Cell Line, Transformed (PMID 38503349)
- [Acetylcysteine co-treated with ascorbate-2-phosphate] results in increased cellular metabolic process, in Granulosa Cells, Cells, Cultured (PMID 32610363)
- Acetylcysteine inhibits the reaction [2,3',4,4',5-pentachlorobiphenyl results in increased cellular metabolic process], in Liver, Cell Line, Tumor (PMID 31251971)
- Acetylcysteine inhibits the reaction [2,3,5-(triglutathion-S-yl)hydroquinone results in decreased cellular metabolic process], in Kidney Tubules, Proximal, Epithelial Cells, Cell Line (PMID 30976846)
- Acetylcysteine inhibits the reaction [2,3,5-(triglutathion-S-yl)hydroquinone results in decreased cellular metabolic process], in Liver, Epithelial Cells, Cell Line (PMID 30976846)
- Acetylcysteine inhibits the reaction [2-(4-aminophenyl)-1,3,2-dithiarsinane results in decreased cellular metabolic process], in HL-60 Cells, Intracellular Space (PMID 24867309)
- Acetylcysteine inhibits the reaction [25-hydroxycholesterol results in decreased cellular metabolic process], in Trophoblasts, Cell Line, Transformed (PMID 39197811)
- Acetylcysteine inhibits the reaction [3,4-dimethylmethcathinone results in decreased cellular metabolic process], in Neurons, Cell Line, Tumor (PMID 32382956)
- Acetylcysteine inhibits the reaction [3-phenoxybenzoic acid results in decreased cellular metabolic process], in HL-60 Cells (PMID 29945211)
- Acetylcysteine inhibits the reaction [5-(3,4,5-trimethoxybenzoyl)-4-methyl-2-(p-tolyl)imidazole results in decreased cellular metabolic process], in HCT116 Cells (PMID 31682804)
- Acetylcysteine inhibits the reaction [5-(3,4,5-trimethoxybenzoyl)-4-methyl-2-(p-tolyl)imidazole results in decreased cellular metabolic process], in Caco-2 Cells (PMID 31682804)
- Acetylcysteine inhibits the reaction [5-(3,4,5-trimethoxybenzoyl)-4-methyl-2-(p-tolyl)imidazole results in decreased cellular metabolic process], in Colon, Cell Line, Tumor (PMID 31682804)
- Acetylcysteine inhibits the reaction [6-iodo-5-hydroxy-eicosatrienoic acid, delta-lactone results in decreased cellular metabolic process], in Thyroid Epithelial Cells, Cell Line, Tumor (PMID 28993239)
- Acetylcysteine inhibits the reaction [6-iodo-5-hydroxy-eicosatrienoic acid, delta-lactone results in decreased cellular metabolic process], in Thyroid Gland, Cell Line, Tumor (PMID 28993239)
- Acetylcysteine inhibits the reaction [9,10-phenanthrenequinone results in decreased cellular metabolic process], in Brain, Microvessels, Endothelial Cells (PMID 34391839)
- Acetylcysteine inhibits the reaction [9,10-phenanthrenequinone results in decreased cellular metabolic process], in Brain, Aorta, Endothelial Cells (PMID 34391839)
- Acetylcysteine inhibits the reaction [ABBV-744 results in decreased cellular metabolic process], in Stomach, Cell Line, Tumor (PMID 37769529)
- Acetylcysteine inhibits the reaction [Acetaminophen results in decreased cellular metabolic process], in Fetus, Cell Line, Transformed (PMID 33971260)
- Acetylcysteine inhibits the reaction [Acetaminophen results in decreased cellular metabolic process], in Liver, Cell Line (PMID 20465405)
- Acetylcysteine inhibits the reaction [Acrolein results in decreased cellular metabolic process], in Cornea, Stromal Cells, Fibroblasts, Cells, Cultured (PMID 33421550)
- Acetylcysteine inhibits the reaction [Acrolein results in decreased cellular metabolic process], in Human Umbilical Vein Endothelial Cells, Cell Line, Transformed (PMID 34238121)
- Acetylcysteine inhibits the reaction [[alpha-pyrrolidinononanophenone analog co-treated with Tretinoin] results in decreased cellular metabolic process], in Neurons, Cell Line, Tumor (PMID 38040126)
- Acetylcysteine inhibits the reaction [alpha-pyrrolidinononanophenone analog results in decreased cellular metabolic process], in Neurons, Cell Line, Tumor (PMID 38040126)
- Acetylcysteine inhibits the reaction [aminomethylphosphonic acid (AMPA) results in decreased cellular metabolic process], in Neurons, Cell Line, Tumor (PMID 31874349)
- Acetylcysteine inhibits the reaction [Antimycin A results in decreased cellular metabolic process], in Gingiva, Cell Line, Tumor (PMID 32662599)
- Acetylcysteine inhibits the reaction [Antimycin A results in decreased cellular metabolic process], in Tongue, Cell Line, Tumor (PMID 32662599)
- Acetylcysteine inhibits the reaction [Antimycin A results in decreased cellular metabolic process], in Adipose Tissue, Mesenchymal Stem Cells, Cells, Cultured (PMID 35430258)
- Acetylcysteine inhibits the reaction [arenobufagin results in decreased cellular metabolic process], in Neuroglia, Cell Line, Tumor (PMID 39617010)
- Acetylcysteine inhibits the reaction [Arsenic Trioxide results in decreased cellular metabolic process], in K562 Cells (PMID 32305283)
- Acetylcysteine inhibits the reaction [Arsenic Trioxide results in decreased cellular metabolic process], in Lung, Epithelial Cells, Cell Line, Transformed (PMID 34303041)
- Acetylcysteine inhibits the reaction [Arsenic Trioxide results in decreased cellular metabolic process], in Hepatocytes, Cell Line, Tumor (PMID 36801614)
- Acetylcysteine inhibits the reaction [Artesunate results in decreased cellular metabolic process], in Urinary Bladder, Cell Line, Tumor (PMID 33002460)
- Acetylcysteine inhibits the reaction [aumolertinib results in decreased cellular metabolic process], in Lung, Cell Line, Tumor (PMID 34219533)
- Acetylcysteine inhibits the reaction [bafilomycin A1 promotes the reaction [25-hydroxycholesterol results in decreased cellular metabolic process]], in Trophoblasts, Cell Line, Transformed (PMID 39197811)
- Acetylcysteine inhibits the reaction [Berberine promotes the reaction [Cisplatin results in decreased cellular metabolic process]], in Lung, Cell Line, Tumor (PMID 36070022)
- Acetylcysteine inhibits the reaction [brusatol results in decreased cellular metabolic process], in Lung, Cell Line, Tumor (PMID 33465425)
- Acetylcysteine inhibits the reaction [butein results in decreased cellular metabolic process], in Bone and Bones, Cell Line, Tumor (PMID 35130734)
- Acetylcysteine inhibits the reaction [[Cadmium Chloride results in increased abundance of Cadmium] which results in decreased cellular metabolic process], in Neurons, Cell Line, Tumor (PMID 37300869)
- Acetylcysteine inhibits the reaction [[Cadmium Chloride results in increased abundance of Cadmium] which results in decreased cellular metabolic process], in Hep G2 Cells (PMID 37300854)
- Acetylcysteine inhibits the reaction [Caffeine promotes the reaction [Acetaminophen results in decreased cellular metabolic process]], in Fetus, Cell Line, Transformed (PMID 33971260)
- Acetylcysteine inhibits the reaction [Cannabidiol results in decreased cellular metabolic process], in Ovary, Cell Line, Tumor (PMID 36810933)
- Acetylcysteine inhibits the reaction [chloroquine diphosphate promotes the reaction [Immunologic Factors results in decreased cellular metabolic process]], in Urinary Bladder, Cell Line, Tumor (PMID 27823620)
- Acetylcysteine inhibits the reaction [Chlorpyrifos results in increased cellular metabolic process], in MCF-7 Cells (PMID 33930485)
- Acetylcysteine inhibits the reaction [Chlorpyrifos results in increased cellular metabolic process], in Breast, Cell Line, Tumor (PMID 33930485)
- Acetylcysteine inhibits the reaction [Cisplatin results in decreased cellular metabolic process], in Mesangial Cells, Cells, Cultured (PMID 29962303)
- Acetylcysteine inhibits the reaction [Cisplatin results in decreased cellular metabolic process], in HEK293 Cells (PMID 34533242)
- Acetylcysteine inhibits the reaction [cypermethrin results in decreased cellular metabolic process], in HL-60 Cells (PMID 29945211)
- Acetylcysteine inhibits the reaction [Cystine deficiency results in decreased cellular metabolic process], in Kidney Tubules, Proximal, Epithelial Cells, Cell Line, Transformed (PMID 34785303)
- Acetylcysteine inhibits the reaction [Daunorubicin results in decreased cellular metabolic process], in K562 Cells (PMID 34963561)
- Acetylcysteine inhibits the reaction [Dinitrochlorobenzene results in decreased cellular metabolic process], in A549 Cells (PMID 37031912)
- Acetylcysteine inhibits the reaction [Dinitrochlorobenzene results in decreased cellular metabolic process], in Hepatocytes, Cell Line, Tumor (PMID 37031912)
- Acetylcysteine inhibits the reaction [Dinitrochlorobenzene results in decreased cellular metabolic process], in Kidney Tubules, Proximal, Cell Line, Transformed (PMID 37031912)
- Acetylcysteine inhibits the reaction [discretamine results in decreased cellular metabolic process], in Colon, Cell Line, Tumor (PMID 32590070)
- Acetylcysteine inhibits the reaction [discretamine results in decreased cellular metabolic process], in HT29 Cells (PMID 32590070)
- Acetylcysteine inhibits the reaction [dorsomorphin results in decreased cellular metabolic process], in U937 Cells (PMID 31900833)
- Acetylcysteine inhibits the reaction [febrifugine results in decreased cellular metabolic process], in Urinary Bladder, Cell Line, Tumor (PMID 38431229)
- Acetylcysteine inhibits the reaction [Fenbendazole analog results in decreased cellular metabolic process], in HeLa Cells (PMID 35569513)
- Acetylcysteine inhibits the reaction [Fenbendazole results in decreased cellular metabolic process], in HeLa Cells (PMID 35569513)
- Acetylcysteine inhibits the reaction [fenpyroximate results in decreased cellular metabolic process], in HCT116 Cells (PMID 36933581)
- Acetylcysteine inhibits the reaction [fosbretabulin analog results in decreased cellular metabolic process], in A549 Cells (PMID 35122754)
- Acetylcysteine inhibits the reaction [Glycyrrhizic Acid results in decreased cellular metabolic process], in Cervix Uteri, Cell Line, Tumor (PMID 35844403)
- Acetylcysteine inhibits the reaction [Glyphosate results in decreased cellular metabolic process], in Neurons, Cell Line, Tumor (PMID 31874349)
- Acetylcysteine inhibits the reaction [Hydrogen Peroxide results in decreased cellular metabolic process], in Retinal Pigment Epithelium, Cell Line (PMID 31157476)
- Acetylcysteine inhibits the reaction [Hydrogen Peroxide results in decreased cellular metabolic process], in Umbilical Cord, Blood, Mesenchymal Stem Cells (PMID 31313457)
- Acetylcysteine inhibits the reaction [Hydrogen Peroxide results in decreased cellular metabolic process], in Retinal Ganglion Cells, Cell Line, Transformed (PMID 32980322)
- Acetylcysteine inhibits the reaction [Hydrogen Peroxide results in decreased cellular metabolic process], in HL-60 Cells (PMID 15878276)
- Acetylcysteine inhibits the reaction [hydroquinone metabolite results in decreased cellular metabolic process], in Kidney Tubules, Proximal, Epithelial Cells, Cell Line (PMID 30976846)
- Acetylcysteine inhibits the reaction [hydroquinone metabolite results in decreased cellular metabolic process], in Liver, Epithelial Cells, Cell Line (PMID 30976846)
- Acetylcysteine inhibits the reaction [hydroquinone results in decreased cellular metabolic process], in Kidney Tubules, Proximal, Epithelial Cells, Cell Line (PMID 30976846)
- Acetylcysteine inhibits the reaction [hydroquinone results in decreased cellular metabolic process], in Liver, Epithelial Cells, Cell Line (PMID 30976846)
- Acetylcysteine inhibits the reaction [hydroquinone results in decreased cellular metabolic process], in Lymphocytes, Cell Line, Transformed (PMID 36646296)
- Acetylcysteine inhibits the reaction [hydroquinone results in decreased cellular metabolic process], in Spleen, Lymphocytes, Cell Line (PMID 37148176)
- Acetylcysteine inhibits the reaction [Immunologic Factors results in decreased cellular metabolic process], in Urinary Bladder, Cell Line, Tumor (PMID 27823620)
- Acetylcysteine inhibits the reaction [indole-3-carbinol results in decreased cellular metabolic process], in Colon, Cell Line, Tumor (PMID 34085558)
- Acetylcysteine inhibits the reaction [indole-3-carbinol results in decreased cellular metabolic process], in Lung, Cell Line, Tumor (PMID 33118390)
- Acetylcysteine inhibits the reaction [intybin results in decreased cellular metabolic process], in Neuroglia, Cell Line, Tumor (PMID 33322048)
- Acetylcysteine inhibits the reaction [mephedrone results in decreased cellular metabolic process], in Neurons, Cell Line, Tumor (PMID 32382956)
- Acetylcysteine inhibits the reaction [Methotrexate results in decreased cellular metabolic process], in T-Lymphocytes, Cell Line, Tumor (PMID 36531023)
- Acetylcysteine inhibits the reaction [Methotrexate results in decreased cellular metabolic process], in B-Lymphocytes, Cell Line, Tumor (PMID 36531023)
- Acetylcysteine inhibits the reaction [morusin results in decreased cellular metabolic process], in A549 Cells (PMID 33035517)
- Acetylcysteine inhibits the reaction [morusin results in decreased cellular metabolic process], in Lung, Cell Line, Tumor (PMID 33035517)
- Acetylcysteine inhibits the reaction [N-arachidonoylalanine results in decreased cellular metabolic process], in Hypopharynx, Cell Line, Tumor (PMID 27411387)
- Acetylcysteine inhibits the reaction [N-arachidonoylalanine results in decreased cellular metabolic process], in Larynx, Cell Line, Tumor (PMID 27411387)
- Acetylcysteine inhibits the reaction [naringin results in decreased cellular metabolic process], in Epithelial Cells, Cell Line, Tumor (PMID 39056589)
- Acetylcysteine inhibits the reaction [[nickel chloride results in increased abundance of Nickel] which results in decreased cellular metabolic process], in Bronchi, Epithelial Cells, Cell Line (PMID 31943712)
- Acetylcysteine inhibits the reaction [ovatodiolide results in decreased cellular metabolic process], in Endometrium, Cell Line, Tumor (PMID 39276908)
- Acetylcysteine inhibits the reaction [Oxygen deficiency results in decreased cellular metabolic process], in Human Umbilical Vein Endothelial Cells (PMID 26906511)
- Acetylcysteine inhibits the reaction [Paraquat results in decreased cellular metabolic process], in A549 Cells (PMID 33592258)
- Acetylcysteine inhibits the reaction [parthenolide results in decreased cellular metabolic process], in Hep G2 Cells (PMID 36591540)
- Acetylcysteine inhibits the reaction [[Peanut Oil results in increased abundance of Particulate Matter] which results in decreased cellular metabolic process], in Human Umbilical Vein Endothelial Cells (PMID 30878009)
- Acetylcysteine inhibits the reaction [pendulone results in decreased cellular metabolic process], in Lung, Cell Line, Tumor (PMID 35288263)
- Acetylcysteine inhibits the reaction [Plant Extracts results in decreased cellular metabolic process], in Tongue, Cell Line, Tumor (PMID 31157515)
- Acetylcysteine inhibits the reaction [Plant Extracts results in decreased cellular metabolic process], in Gingiva, Cell Line, Tumor (PMID 31157515)
- Acetylcysteine inhibits the reaction [Promethazine results in decreased cellular metabolic process], in K562 Cells (PMID 31682805)
- Acetylcysteine inhibits the reaction [quinone results in decreased cellular metabolic process], in Kidney Tubules, Proximal, Epithelial Cells, Cell Line (PMID 30976846)
- Acetylcysteine inhibits the reaction [quinone results in decreased cellular metabolic process], in Liver, Epithelial Cells, Cell Line (PMID 30976846)
- Acetylcysteine inhibits the reaction [rubimaillin results in decreased cellular metabolic process], in Hep G2 Cells (PMID 35007525)
- Acetylcysteine inhibits the reaction [scutebarbatine A results in decreased cellular metabolic process], in Breast, Cell Line, Tumor (PMID 37072049)
- Acetylcysteine inhibits the reaction [scutebarbatine A results in decreased cellular metabolic process], in MCF-7 Cells (PMID 37072049)
- Acetylcysteine inhibits the reaction [sepantronium results in decreased cellular metabolic process], in K562 Cells (PMID 31837377)
- Acetylcysteine inhibits the reaction [sodium arsenite results in decreased cellular metabolic process], in Liver, Cell Line (PMID 32506763)
- Acetylcysteine inhibits the reaction [sodium arsenite results in decreased cellular metabolic process], in HaCaT Cells (PMID 31004932)
- Acetylcysteine inhibits the reaction [sodium arsenite results in decreased cellular metabolic process], in Lung, Cell Line, Tumor (PMID 34861471)
- Acetylcysteine inhibits the reaction [synaptamide results in decreased cellular metabolic process], in Hypopharynx, Cell Line, Tumor (PMID 27411387)
- Acetylcysteine inhibits the reaction [synaptamide results in decreased cellular metabolic process], in Larynx, Cell Line, Tumor (PMID 27411387)
- Acetylcysteine inhibits the reaction [thymoquinone results in decreased cellular metabolic process], in Kidney, Cell Line, Tumor (PMID 31298468)
- Acetylcysteine inhibits the reaction [tomentosin results in decreased cellular metabolic process], in Bone and Bones, Cell Line, Tumor (PMID 30917517)
- Acetylcysteine inhibits the reaction [tri-o-cresyl phosphate results in decreased cellular metabolic process], in Neurons, Cell Line, Tumor (PMID 33617914)
- Acetylcysteine inhibits the reaction [tris(1,3-dichloro-2-propyl)phosphate results in decreased cellular metabolic process], in Neurons, Cell Line, Tumor (PMID 28025121)
- Acetylcysteine inhibits the reaction [tubocapsenolide A results in decreased cellular metabolic process], in Breast, Cell Line, Tumor (PMID 18442981)
- Acetylcysteine inhibits the reaction [[Vehicle Emissions results in increased abundance of Particulate Matter] which results in decreased cellular metabolic process], in A549 Cells (PMID 37832483)
- Acetylcysteine inhibits the reaction [[Vehicle Emissions results in increased abundance of Particulate Matter] which results in decreased cellular metabolic process], in Bronchi, Epithelial Cells, Cell Line, Transformed (PMID 37832483)
- Acetylcysteine inhibits the reaction [WZ35 compound results in decreased cellular metabolic process], in Stomach, Cell Line, Tumor (PMID 31958483)
- Acetylcysteine inhibits the reaction [xanthohumol results in decreased cellular metabolic process], in HL-60 Cells (PMID 31629901)
- Acetylcysteine results in increased cellular metabolic process, in Lung, Cell Line, Tumor (PMID 34861471)
- bisphenol A inhibits the reaction [[Acetylcysteine co-treated with ascorbate-2-phosphate] results in increased cellular metabolic process], in Granulosa Cells, Cells, Cultured (PMID 32610363)
- [Acetylcysteine binds to Reactive Oxygen Species] which results in increased cellular oxidant detoxification, in Skin, Melanocytes, Cell Line, Tumor (PMID 30555576)
- Acetylcysteine results in increased cellular oxidant detoxification, in Mammary Glands, Human, Cell Line, Tumor (PMID 28986287)
- Acetylcysteine results in increased cellular oxidant detoxification, in Hep G2 Cells (PMID 29117515)
- Acetylcysteine results in increased cellular oxidant detoxification, in Ovary, Cell Line, Tumor (PMID 29117515)
- Acetylcysteine results in increased cellular oxidant detoxification, in A549 Cells (PMID 31518571)
- Acetylcysteine results in increased cellular oxidant detoxification, in Epidermis, Cell Line, Tumor (PMID 31433961)
- [Acetylcysteine results in increased cellular oxidant detoxification] inhibits the reaction [Coumestrol results in increased abundance of Hydrogen Peroxide], in Mammary Glands, Human, Cell Line, Tumor (PMID 28986287)
- [Acetylcysteine results in increased cellular oxidant detoxification] inhibits the reaction [Coumestrol results in increased abundance of Superoxides], in Mammary Glands, Human, Cell Line, Tumor (PMID 28986287)
- [Acetylcysteine results in increased cellular oxidant detoxification] inhibits the reaction [[epothilone A co-treated with Metformin] results in increased abundance of Reactive Oxygen Species], in Hep G2 Cells (PMID 29117515)
- [Acetylcysteine results in increased cellular oxidant detoxification] inhibits the reaction [[epothilone A co-treated with Metformin] results in increased abundance of Reactive Oxygen Species], in Ovary, Cell Line, Tumor (PMID 29117515)
- [Acetylcysteine results in increased cellular oxidant detoxification] inhibits the reaction [epothilone A results in increased abundance of Reactive Oxygen Species], in Hep G2 Cells (PMID 29117515)
- [Acetylcysteine results in increased cellular oxidant detoxification] inhibits the reaction [epothilone A results in increased abundance of Reactive Oxygen Species], in Ovary, Cell Line, Tumor (PMID 29117515)
- [Acetylcysteine results in increased cellular oxidant detoxification] which results in decreased abundance of Reactive Oxygen Species, in Hep G2 Cells (PMID 29117515)
- [Acetylcysteine results in increased cellular oxidant detoxification] which results in decreased abundance of Reactive Oxygen Species, in Ovary, Cell Line, Tumor (PMID 29117515)
- [Acetylcysteine results in increased cellular oxidant detoxification] which results in decreased abundance of Reactive Oxygen Species, in A549 Cells (PMID 31518571)
- [Acetylcysteine results in increased cellular oxidant detoxification] which results in decreased abundance of Reactive Oxygen Species, in Epidermis, Cell Line, Tumor (PMID 31433961)
- [4-Nitroquinoline-1-oxide co-treated with Acetylcysteine] results in increased cellular response to DNA damage stimulus, in Liver, Hepatocytes, Cell Line, Tumor (PMID 32942007)
- Acetylcysteine affects the reaction [sodium arsenite results in increased cellular response to DNA damage stimulus], in Colon, Cell Line, Tumor (PMID 28690196)
- Acetylcysteine inhibits the reaction [4-biphenylamine results in increased cellular response to DNA damage stimulus], in Liver, Cell Line, Tumor (PMID 32433928)
- Acetylcysteine inhibits the reaction [4-biphenylamine results in increased cellular response to DNA damage stimulus], in Hep G2 Cells (PMID 32433928)
- Acetylcysteine inhibits the reaction [4-methoxy-2,2,6,6-tetramethylpiperidinyl-1-oxy results in increased cellular response to DNA damage stimulus], in Hep G2 Cells (PMID 28993908)
- Acetylcysteine inhibits the reaction [4-Nitroquinoline-1-oxide results in increased cellular response to DNA damage stimulus], in Liver, Hepatocytes, Cell Line, Tumor (PMID 32942007)
- Acetylcysteine inhibits the reaction [9,10-phenanthrenequinone results in increased cellular response to DNA damage stimulus], in Brain, Microvessels, Endothelial Cells (PMID 34391839)
- Acetylcysteine inhibits the reaction [Acetaminophen results in increased cellular response to DNA damage stimulus], in Fetus, Cell Line, Transformed, Mitochondria (PMID 33971260)
- Acetylcysteine inhibits the reaction [[Antimycin A results in increased cellular response to DNA damage stimulus] which results in increased abundance of 8-Hydroxy-2'-Deoxyguanosine], in Tongue, Cell Line, Tumor (PMID 32662599)
- Acetylcysteine inhibits the reaction [[Antimycin A results in increased cellular response to DNA damage stimulus] which results in increased expression of H2AX protein], in Tongue, Cell Line, Tumor (PMID 32662599)
- Acetylcysteine inhibits the reaction [Arsenic Trioxide results in increased cellular response to DNA damage stimulus], in Hep G2 Cells (PMID 25972196)
- Acetylcysteine inhibits the reaction [[arsenite affects detection of oxidative stress] which results in increased cellular response to DNA damage stimulus], in Bronchi, Epithelial Cells, Cell Line (PMID 32030632)
- Acetylcysteine inhibits the reaction [arsenite results in increased cellular response to DNA damage stimulus], in Bronchi, Epithelial Cells, Cell Line (PMID 32030632)
- Acetylcysteine inhibits the reaction [Cadmium Chloride results in increased cellular response to DNA damage stimulus], in HCT116 Cells (PMID 28690196)
- Acetylcysteine inhibits the reaction [Cadmium Chloride results in increased cellular response to DNA damage stimulus], in Colon, Cell Line, Tumor (PMID 28690196)
- Acetylcysteine inhibits the reaction [demalonyl thyrsiflorin A results in increased cellular response to DNA damage stimulus], in Skin, Cell Line, Tumor (PMID 29262311)
- Acetylcysteine inhibits the reaction [Ethacrynic Acid results in increased cellular response to DNA damage stimulus], in HCT116 Cells (PMID 25817893)
- Acetylcysteine inhibits the reaction [Glucose promotes the reaction [4-Nitroquinoline-1-oxide results in increased cellular response to DNA damage stimulus]], in Liver, Hepatocytes, Cell Line, Tumor (PMID 32942007)
